Pathway figure: The overexpression of tRNAs regulated the progression of cancer acting on different ways: Ras, c-myc and TERT promoted the transcription of tRNA genes by binding to pol III
Paper: The dysregulation of tRNAs and tRNA derivatives in cancer. Shi-qiong Huang, et al. J Exp Clin Cancer Res. 2018;37:101. PMC5944149, F2
Possible Homo sapiens genes, matched automatically to the figure's text: TERT, MT-TA, ERBB2, ERBB3

Caption: The overexpression of tRNAs regulated the progression of cancer acting on different ways: Ras, c-myc and TERT promoted the transcription of tRNA genes by binding to pol III. a The overexpression of tRNA activated the RSK1/MSK2 signaling pathway, thus influencing cell proliferation and cell apoptosis. b Overexpressed tRNA promoted the ability of invasion and metastasis by enhancing stability and translation of transcripts enriched for their cognate codons. c The overexpression of tRNA regulated the progression of cancer by increasing the secretion of integrin and type II collagen
